L-glutamate biosynthesis I (MetaCyc pathway; reactions matched in BKMS-react)

1. L-glutamine + H2O = L-glutamate + NH3
   enzyme: tryptophanyl aminopeptidase (EC 3.4.11.17); asparaginase (EC 3.5.1.1) [Homo sapiens ASRGL1, ASPG; Mus musculus Asrgl1, Aspg; Saccharomyces cerevisiae S288C ASP3-1, ASP3-2, ASP3-3, ASP3-4, ASP1; Escherichia coli K-12 ansA, ansB; Bacillus subtilis subsp. subtilis str. 168 ansA, ansZ]; glutaminase (EC 3.5.1.2) [Homo sapiens ASNS, QRSL1, GLS, GLS2, CAD; Mus musculus Asns, Qrsl1, Gls, Gls2, Cad; Saccharomyces cerevisiae S288C HER2, HIS7, URA2, SNO1, SNO2, SNO3; Escherichia coli K-12 glsA1, glsA2, hisH; Arabidopsis thaliana GATA, HISN4, PDX2; Bacillus subtilis subsp. subtilis str. 168 gatA, glsA1, glsA2, hisH, pdxT, purQ]; glutamin-(asparagin-)ase (EC 3.5.1.38); peptidyl-glutaminase (EC 3.5.1.43); protein-glutamine glutaminase (EC 3.5.1.44) [Homo sapiens TGM2; Mus musculus Tgm2; Escherichia coli K-12 cheB; Bacillus subtilis subsp. subtilis str. 168 cheB, cheD]; imidazole glycerol phosphate synthase (EC 4.3.1.B2); imidazole glycerol-phosphate synthase (EC 4.3.2.10) [Saccharomyces cerevisiae S288C HIS7; Escherichia coli K-12 hisH, hisF; Arabidopsis thaliana HISN4; Bacillus subtilis subsp. subtilis str. 168 hisH, hisF]; pyridoxal 5'-phosphate synthase (glutamine hydrolysing) (EC 4.3.3.6) [Saccharomyces cerevisiae S288C SNO1, SNO2, SNO3, SNZ1, SNZ2, SNZ3; Arabidopsis thaliana PDX11, PDX13, PDX2; Bacillus subtilis subsp. subtilis str. 168 pdxS, pdxT]; CTP synthase (glutamine hydrolysing) (EC 6.3.4.2) [Homo sapiens CTPS1, CTPS2; Mus musculus Ctps1, Ctps2; Saccharomyces cerevisiae S288C URA7, URA8; Escherichia coli K-12 pyrG; Bacillus subtilis subsp. subtilis str. 168 pyrG]; lipid II isoglutaminyl synthase (glutamine-hydrolysing) (EC 6.3.5.13); GMP synthase (glutamine-hydrolysing) (EC 6.3.5.2) [Homo sapiens GMPS; Mus musculus Gmps; Saccharomyces cerevisiae S288C GUA1; Escherichia coli K-12 guaA; Bacillus subtilis subsp. subtilis str. 168 guaA]; asparagine synthase (glutamine-hydrolysing) (EC 6.3.5.4) [Homo sapiens ASNS; Mus musculus Asns; Saccharomyces cerevisiae S288C ASN1, ASN2; Escherichia coli K-12 asnB; Arabidopsis thaliana ASN1, ASN2, ASN3; Bacillus subtilis subsp. subtilis str. 168 asnB, asnH, asnO]; carbamoyl-phosphate synthase (glutamine-hydrolysing) (EC 6.3.5.5) [Homo sapiens CAD; Mus musculus Cad; Saccharomyces cerevisiae S288C CPA1, CPA2, URA2; Escherichia coli K-12 carA, carB; Arabidopsis thaliana CARA, CARB; Bacillus subtilis subsp. subtilis str. 168 pyrAA, pyrAB, carA, carB]; asparaginyl-tRNA synthase (glutamine-hydrolysing) (EC 6.3.5.6) [Bacillus subtilis subsp. subtilis str. 168 gatB]; glutaminyl-tRNA synthase (glutamine-hydrolysing) (EC 6.3.5.7) [Homo sapiens GATB; Mus musculus Gatb; Saccharomyces cerevisiae S288C PET112; Arabidopsis thaliana GATB; Bacillus subtilis subsp. subtilis str. 168 gatB]; gamma-glutamyltransferase (EC 2.3.2.2) [Homo sapiens GGT1, GGT3P, GGT5, GGT6, GGT7; Mus musculus Ggt1, Ggt5, Ggt6, Ggt7; Saccharomyces cerevisiae S288C ECM38; Escherichia coli K-12 ggt; Arabidopsis thaliana GGT1, GGT2, GGT3; Bacillus subtilis subsp. subtilis str. 168 ggt, ywrD];  (EC 2.4.2); amidophosphoribosyltransferase (EC 2.4.2.14) [Homo sapiens PPAT; Mus musculus Ppat; Saccharomyces cerevisiae S288C ADE4; Escherichia coli K-12 purF; Arabidopsis thaliana ASE1, ASE2, ASE3; Bacillus subtilis subsp. subtilis str. 168 purF]; 4-amino-4-deoxychorismate synthase (2-amino-4-deoxychorismate-forming) (EC 2.6.1.123); aminodeoxychorismate synthase (EC 2.6.1.85) [Saccharomyces cerevisiae S288C ABZ1; Escherichia coli K-12 pabA, pabB; Arabidopsis thaliana ADCS; Bacillus subtilis subsp. subtilis str. 168 pabA, pabB]; glutamate synthase (NADPH) (EC 1.4.1.13) [Escherichia coli K-12 gltB, gltD; Bacillus subtilis subsp. subtilis str. 168 gltA, gltB]; glutamate synthase (NADH) (EC 1.4.1.14) [Saccharomyces cerevisiae S288C GLT1; Arabidopsis thaliana GLT1]; glutamate synthase (ferredoxin) (EC 1.4.7.1) [Arabidopsis thaliana GLU1, GLU2]; no enzyme assigned
   note: ec 2.6.1.85 (see R01716, R00256+R05552)   ec 6.3.4.2 (see R00573, R00256+R00571)   ec 6.3.5.4 (see R00578, R00256+R00483)   ec 6.3.5.5 (see R00575, R00256+R10948+R10949+R01395)   ec 2.6.1.123 (see R12939, R00256+R12937+R12938); Glutaminase hydrolyzes |FRAME: GLN|, releasing |FRAME: AMMONIA|. When the glutaminase is a free-standing enzyme, the released ammonia quickly binds a proton to become |FRAME:AMMONIUM|, which is more stable at neutral pH.  However, many enzymes are multifunctional, containing both a glutaminase domain and an additional domain that utilizes ammonia. The two active sites in such enzymes are connected by channel through which the ammonia molecules are transferred directly to the next active site. These channels are specific for |FRAME: AMMONIA| and do not transfer |FRAME: AMMONIUM| ions |CITS: [Mullins99][15849257][17559838][18220365][19921932]|.  This is different from stand-alone glutaminases, which can produce ammonium, the more stable form under neutral pH.; natural substrates
   ids: KEGG R00256; MetaCyc GLUTAMIN-RXN,RXN-22710; SABIO-RK 762; BRENDA BR22683
2. L-glutamate + H2O + NADP+ = 2-oxoglutarate + NH3 + NADPH + H+
   enzyme: glutamate synthase (NADPH) (EC 1.4.1.13) [Escherichia coli K-12 gltB, gltD; Bacillus subtilis subsp. subtilis str. 168 gltA, gltB]; glutamate dehydrogenase (EC 1.4.1.2) [Saccharomyces cerevisiae S288C GDH2; Bacillus subtilis subsp. subtilis str. 168 rocG, gudB]; aspartate dehydrogenase (EC 1.4.1.21); glutamate dehydrogenase [NAD(P)+] (EC 1.4.1.3) [Homo sapiens GLUD1, GLUD2; Mus musculus Glud1; Arabidopsis thaliana GDH1, GDH2, GSH3]; glutamate dehydrogenase (NADP+) (EC 1.4.1.4) [Saccharomyces cerevisiae S288C GDH1, GDH3; Escherichia coli K-12 gdhA]; no enzyme assigned
   note: NADH (ec 1.4.1.3, see R00243); natural substrates
   ids: KEGG R00248; MetaCyc GLUTAMATE-DEHYDROGENASE-NADP+-RXN,GLUTDEHYD-RXN,RXN-20084; SABIO-RK 757; BRENDA BR36869,BS397591_WOP
Gene names in square brackets are Swiss-Prot proteins with that EC number.